Relations of Homo sapiens MIR1285-2 in Comparative Toxicogenomics Database, through Pathway Commons

MIR1285-2 is affected by chromium(6+) [PMID 35101437].